Target: ZNF92
Organism: Homo sapiens
Identifier: Q03936
Protein name: Zinc finger protein 92

Regulation collected from pathway and interaction resources:
Binding partners, no direction known: APP [HINT, IntAct; PMID 33961781, 35914814, 31413325]

Intercellular roles and location: intracellular